Capuani2015 - Human Core Catabolic Network (BioModels MODEL1506170000): Tetrahydrobiopterin
Organism: Homo sapiens
1 reaction.

- L-Phenylalanine + Nicotinamide adenine dinucleotide - reduced + O2 + H+ => L-Tyrosine + Nicotinamide adenine dinucleotide + H2O in the model. Production of Tyrosine from Phenylalanine (which is essential and must be intaken, no gene assigned.